Text mining of the figure suggests these Homo sapiens genes: HMGCR, MVK, PMVK, KLHL27, IDI1, IDI2, SOST, LSS, DHCR24, SC5D, DHCR7

Caption: Overview of the cholesterol biosynthetic pathway and cholesterol synthesis inhibitors used in the current study. Cholesterol synthesis inhibitors used in this study and the enzymatic targets are indicated in gray-shaded boxes. Enzyme names are italicized. Abbreviations: CYP51, lanosterol 14α-demethylase; DHCR24, 24-dehydrocholesterol reductase; DHCR14, sterol delta(14)-reductase; SC5D, sterol-C5-desaturase; DHCR7, 7-dehydrocholesterol reductase; FPPS, farnesyl pyrophosphate synthase; FF-MAS follicular fluid meiosis activating sterol (Δ8,14,24-dimethylcholestatrienol); GGPP, geranylgeranyl pyrophosphate; GGPPS, geranylgeranyl pyrophosphate synthase; HMGCS, 3-hydroxy-3-methylglutaryl coenzyme A (CoA) synthase; IDI1, isopentenyl-diphosphate delta isomerase 1; IDI2, isopentenyl-diphosphate delta isomerase 2; LSS, lanosterol synthase; MAS-412 meiosis activating sterol-412 (Δ8,14-dimethylcholestanol); MAS-414 meiosis activating sterol-414 (Δ8-dimethylcholestadionel); MVK, mevalonate kinase; PMVK, phosphomevalonate kinase; SQS, squalene synthase; SQE, squalene epoxide; T-MAS testicular meiosis activating sterol (Δ8,24-dimethylcholestadionel).
Paper: Transcriptional Regulation of Cytosolic Sulfotransferase 1C2 by Intermediates of the Cholesterol Biosynthetic Pathway in Primary Cultured Rat Hepatocytes. Elizabeth A. Rondini, et al. J Pharmacol Exp Ther. 2015 Dec;355(3):429-441. PMC4658488, F1
Pathway figure: Cholesterol biosynthetic pathway and cholesterol synthesis inhibitors used in the current study
